ZCCHC8: pathway-derived functional interactions
Reactome functional interaction network. Organism: Homo sapiens.

ZCCHC8 is functionally linked, without direction, to [same complex, shared input] C1D, DIS3, EXOSC1, EXOSC10, EXOSC2, EXOSC3, EXOSC4, EXOSC5, EXOSC6, EXOSC7, EXOSC8, EXOSC9, H3-3A, H3C1, H3C15, H4C1, MPHOSPH6, MPHOSPH8, NCBP1, NCBP2, PPHLN1, SRRT, TASOR, ZC3H18, ZC3H4.
ZCCHC8 is functionally linked, without direction, to [same complex] MTREX, RBM7.
ZCCHC8 is functionally linked, without direction, to [shared input] WDR82.